Mir770 (MGI:MGI:3691606)
Organism: Mus musculus
Type: Gene Ontology causal activity model

Annotated activities:
- Mir770 acts causally upstream of or within long-term synaptic potentiation [PMID 25858512]
- Mir770 acts causally upstream of or within sensory perception of sound [PMID 23646144]